ZBTB47: pathway-derived functional interactions
Reactome functional interaction network. Organism: Homo sapiens.

ZBTB47 is acted on by [expression control] SPI1.